Pathway figure: Antitumor mechanism of Tan I
Paper: The Anticancer Properties of Tanshinones and the Pharmacological Effects of Their Active Ingredients. Li Fu, et al. Front Pharmacol. 2020;11:193. PMC7098175, F5
Text mining of the figure suggests these Homo sapiens genes: ELK1, BID, KRAS, CDK2, BAX, MTOR, STAT3

Caption: The antitumor mechanism of Tan I. Tanshinone I inhibits proliferation and induces apoptosis of cancer cells by regulating cell cycle and mitochondrial pathway and inhibits cancer cell invasion and migration by inhibiting MMP-2 and MMP-9 signals. The arrow represents the promotion effect, and the T area represents the inhibition effect.
